Aspergillus fumigatus is an important human fungal pathogen and its conidia are constantly inhaled by humans. In immunocompromised individuals, conidia can grow out as hyphae that damage lung epithelium. The resulting invasive aspergillosis is associated with devastating mortality rates. Since infection is a race between the innate immune system and the outgrowth of A. fumigatus conidia, we use dynamic optimization to obtain insight into the recruitment and depletion of alveolar macrophages and neutrophils. We illustrate by modeling the active, but so far neglected, major role of alveolar epithelial cells in phagocytosis and cytokine release as well as the importance of fungal growth states for virulence. Hence, we discovered that germination speed is a key virulence trait of fungal pathogens due to the vulnerability of conidia against host defense. We proved this by linking measured germination kinetics of four Aspergillus spp. with their cytotoxicity against epithelial cells in silico and in vitro.Furthermore, we could reveal by modeling and ex vivo measurements, that epithelial cells are not only important phagocytes to clear conidia, but also potent mediators of cytokine release. In conclusion, our findings illustrate an underestimated role of epithelial cells in invasive aspergillosis. Further, our model affirms the importance of neutrophils and underlines that the role of macrophages in invasive aspergillosis remains elusive. We expect that our model will contribute to improvement of treatment protocols by focusing on the critical components of immune response to fungi but also fungal virulence.
Publication: Dynamic optimization reveals alveolar epithelial cells as key mediators of host defense in invasive aspergillosis | Jan Ewald, Flora Rivieccio, Lukas Radosa, Schuster S, Axel Brakhage, Christoph Kaleta | bioRxiv , 5/ 2021 , DOI: 10.1101/2021.05.12.443764

Format: SBML (L2V4)

Annotations: hasProperty (1 statement); Mathematical Modelling Ontology Ordinary differential equation model

This describes Ewald2021 - Innate immune response during invasive aspergillosis by dynamic optimization (BioModels MODEL2105110001).